plant cystathionine gamma-synthase
Rhea reaction RHEA:80891

Enzyme classification: EC 2.5.1.160, plant cystathionine gamma-synthase
Equation: O-phospho-L-homoserine + L-cysteine = L,L-cystathionine + phosphate
Left side:
- O-phospho-L-homoserine [O-phosphonato-L-homoserine(2−)]: CHEBI:57590; formula C4H8NO6P, charge -2; SMILES [NH3+][C@@H](CCOP(=O)([O-])[O-])C(=O)[O-]
- L-cysteine [L-cysteine zwitterion]: CHEBI:35235; formula C3H7NO2S, charge 0; SMILES [NH3+][C@@H](CS)C(=O)[O-]
Right side:
- L,L-cystathionine [L-cystathionine dizwitterion]: CHEBI:58161; formula C7H14N2O4S, charge 0; SMILES [NH3+][C@@H](CCSC[C@H]([NH3+])C(=O)[O-])C(=O)[O-]
- phosphate [hydrogenphosphate]: CHEBI:43474; formula HO4P, charge -2; SMILES O=P([O-])([O-])O
Reaction SMILES (left to right): [NH3+][C@@H](CCOP(=O)([O-])[O-])C(=O)[O-].[NH3+][C@@H](CS)C(=O)[O-]>>[NH3+][C@@H](CCSC[C@H]([NH3+])C(=O)[O-])C(=O)[O-].O=P([O-])([O-])O
Status: approved, chemically balanced.
Cross-references: MetaCyc CYSPH-RXN; KEGG R13363

Enzymes curated in Swiss-Prot (3 proteins, 2 organisms):
- Arabidopsis thaliana (Mouse-ear cress): CGS1, Cystathionine gamma-synthase 1, chloroplastic (P55217; experimental; PMID:9531508); CGS2, Probable cystathionine gamma-synthase 2 (Q9C876; by similarity)
- Nicotiana tabacum (Common tobacco): CGS1, Cystathionine gamma-synthase 1, chloroplastic (Q9ZPL5; experimental; PMID:10595588)

Literature: PMID:10438597, PMID:10595588, PMID:9531508
